Organism: Mycobacterium sp. (strain KMS)

Sub-pathway: acetyl-CoA from acetate
Step 1 of 2: Acetate kinase, gene ackA (Mkms_0550), UniProt A1UAA8, EC 2.7.2.1
  acetate + ATP = acetyl phosphate + ADP [RHEA:11352]
  Cofactors: Mg(2+), Mn(2+)
  Location: Cytoplasm
  Evidence for the pathway: by sequence model

Pathway: acetyl-CoA biosynthesis (metabolic intermediate biosynthesis) in Mycobacterium sp. (strain KMS).
